CDK8 (Homo sapiens): relations recorded in HumanCyc
The pairs below are inferred automatically from reactions and complexes. Any citations are for those, not for the pair itself.

CDK8 catalyses a step that follows the step catalysed by OGA [PMID 11788610].